Organism: Drosophila melanogaster

Components:
Set1 (Histone-lysine N-methyltransferase SETD1, UniProt Q5LJZ2)
ash2 (Set1/Ash2 histone methyltransferase complex subunit ASH2, UniProt Q94545)
wds (Protein will die slowly, UniProt Q9V3J8)
Hcf (Host cell factor, UniProt Q9V4C8)
Dpy-30L1 (Protein dpy-30 homolog, UniProt Q9VKQ9)
Wdr82 (WD repeat-containing protein 82, UniProt Q9VLN1)
Rbbp5 (Retinoblastoma-binding protein 5 homolog, UniProt Q9VPH8)
Cfp1 (CXXC-type zinc finger protein 1, UniProt Q9W352)

EC: 2.1.1.354
Rhea reactions: RHEA:29887
Evidence: physical interaction evidence used in manual assertion (ECO:0000353); intact:EBI-6991556
References: PMID 21694722, PMID 22663077, PMID 22108599, PMID 27257261

Complex: COMPASS complex
Complex Portal accession: CPX-2798
Also called: Complex proteins associated with Set1 complex; SET1C complex; Set complex1/COMPASS

Histone methyltransferase that catalyzes methylation of Lys-4 of histone H3

Gene Ontology: Set1C/COMPASS complex (GO:0048188); nucleus (GO:0005634); histone methyltransferase activity (H3-K4 specific) (GO:0042800)